Pathway: glycolysis
Organism: Syntrophotalea carbinolica (strain DSM 2380 / NBRC 103641 / GraBd1) (Pelobacter carbinolicus)

Class: Carbohydrate degradation

Sub-pathway: D-glyceraldehyde 3-phosphate and glycerone phosphate from D-glucose
Step 2 of 4: Glucose-6-phosphate isomerase, gene pgi (Pcar_2367), UniProt Q3A201, EC 5.3.1.9
  alpha-D-glucose 6-phosphate = beta-D-fructose 6-phosphate [RHEA:11816]
  Location: Cytoplasm
  Evidence for the pathway: by sequence model

Sub-pathway: D-glyceraldehyde 3-phosphate from glycerone phosphate
Step 1 of 1: Triosephosphate isomerase, gene tpiA (Pcar_1333), UniProt Q3A4X5, EC 5.3.1.1
  D-glyceraldehyde 3-phosphate = dihydroxyacetone phosphate [RHEA:18585]
  Location: Cytoplasm
  Function: Involved in the gluconeogenesis. Catalyzes stereospecifically the conversion of dihydroxyacetone phosphate (DHAP) to D-glyceraldehyde-3-phosphate (G3P).
  Evidence for the pathway: by sequence model

Sub-pathway: pyruvate from D-glyceraldehyde 3-phosphate
Step 3 of 5: 2,3-bisphosphoglycerate-independent phosphoglycerate mutase, gene gpmI (Pcar_2574), UniProt Q3A1E5, EC 5.4.2.12
  (2R)-2-phosphoglycerate = (2R)-3-phosphoglycerate [RHEA:15901]
  Cofactors: Mn(2+)
  Evidence for the pathway: by sequence model
Step 4 of 5: Enolase, gene eno (Pcar_1230), UniProt Q3A578, EC 4.2.1.11
  (2R)-2-phosphoglycerate = phosphoenolpyruvate + H2O [RHEA:10164]
  Cofactors: Mg(2+)
  Location: Cytoplasm. Secreted. Cell surface
  Evidence for the pathway: by sequence model
